Possible Homo sapiens genes, matched automatically to the figure's text: MCM7, MCM9, HNRNPA1, LILRB4, DAB2, TXNIP, LGI1, PPIB, TKT, PCYT1B, PPIE, ELAVL2, OPN1SW, BZW1, PRR3, XK, F3, PSMC1, CLPP, KPNA2, PPY, CALR, RPS27, CFB, GPI, ASPA, FES, SNRPB, PLAU, HHEX, CYP2C18

Caption: (A) KPNA2 and ATP5G3 first-order genes in the network. (B) When KPNA2 and ATP5G3 were both knocked out in the network, the positive interference genes were inferred by clustering analysis (pearson correlation). (C) KPNA2- ATP5G3 module, which include all the positive interference genes. (D) Gene ontology and pathway analysis of KPNA2- ATP5G3 module.
Paper: Bridging HIV-1 Cellular Latency and Clinical Long-Term Non-Progressor: An Interactomic View. Jin Yang, et al. PLoS One. 2013;8(2):e55791. PMC3581534, F5
Pathway figure: Bridging HIV-1 Cellular Latency and Clinical Long-Term Non-Progressor: An Interactomic View
